Reaction: alpha-D-mannose 1-phosphate + aldehydo-D-glucose = beta-D-mannosyl-(1->4)-D-glucose + phosphate
Mass and charge balanced.

The same reaction in each source database:
- ModelSEED: Phosphate + 4-O-beta-D-Mannopyranosyl-D-glucopyranose = D-Mannose1-phosphate + D-Glucose

Names: 4-O-beta-D-mannosyl-D-glucose phosphorylase; RXN-12977.c
EC numbers: 2.4.1.281 (4-O-beta-D-mannosyl-D-glucose phosphorylase)
Source identifiers: ModelSEED rxn23285
MetaNetX MNXR176543
